Pathway figure: “bistable” model of ERN2/XBP1S-mediated regulation of MUC5B and its promoter variant in distal airway epithelia of idiopathic pulmonary fibrosis
Paper: XBP1S Regulates MUC5B in a Promoter Variant–Dependent Pathway in Idiopathic Pulmonary Fibrosis Airway Epithelia. Gang Chen, et al. Am J Respir Crit Care Med. 2019 Jul 15;200(2):220-234. PMC6635783, Figure 8
Automatic matches of the figure's words to Mus musculus gene names (unchecked): Ern2, Muc5b, 1S

Caption: A “bistable” model of ERN2/XBP1S-mediated regulation of MUC5B and its promoter variant in distal airway epithelia of idiopathic pulmonary fibrosis. (A) Basal MUC5B transcription produces MUC5B mRNAs that are translated into MUC5B protein at the endoplasmic reticulum (ER). The MUC5B protein synthetic load is sensed by ERN2 (and perhaps also by ERN1), which leads to splicing of XBP1U (unspliced XBP1) to XBP1S. XBP1S regulates basal level expression of MUC5B and unfolded protein response (UPR) genes. Note, each step reflects a positive regulatory interaction. (B) In a rs35705950 (G/G) distal airway mucin-secreting cell, inflammatory cytokines or other types of injury/stimuli stimulate MUC5B expression. An increased MUC5B mRNA load fuels increased MUC5B synthesis in ER, increased ERN2 activity, and XBP1S formation, and positive feedback by XBP1S on MUC5B transcriptional activity. The strength of this interaction is relatively weak, reflecting the “low-intensity state” of the XBP1S–MUC5B (G/G) promoter interaction. On removal of the stress-causing stimuli, the cell can revert to a low MUC5B basal secretion, low UPR activation state. (C) In a MUC5B rs35705950 (G/T or T/T) promoter distal airway mucus-secreting cell, stress signaling triggers overloaded MUC5B mRNA and protein synthesis, which in turn leads to ERN2 hyperactivation and increased XBP1S formation. Note, the regulatory interaction in the MUC5B promoter between XBP1S and rs35705950 locus is amplified by the presence of G/T or T/T at that site. This positive feedback reflects a “high-intensity state” of interaction, which produces a high-intensity signal response that imposes significant ER stress and may be irreversible. This state is sufficient to trigger an abnormal response to impair innate host defense and contribute to cell senescence. A second hit (e.g., oxidative stress) may signal these already “high-intensity” cells to accentuate ER stress–induced injury further, resulting in a profibrotic microenvironment that promotes fibroblast proliferation and myofibroblast differentiation (not shown in the illustration).
